SOX4: pathway-derived functional interactions
Reactome functional interaction network. Organism: Homo sapiens.

- SOX4 is functionally linked, without direction, to [same complex, shared input] CTNNB1, LEF1, TCF7L2.